# L-rhamnose mutarotase (gene RHAM, UniProt Q8A044, HMDBP12441); also called Rhamnose 1-epimerase, Type-3 mutarotase

Organism: Bacteroides thetaiotaomicron VPI-5482
EC: 5.1.3.32
Specific function: Involved in the anomeric conversion of L-rhamnose.
Domains: rhaM (PF05336)

## Pathways
L-rhamnose metabolism

## Gene Ontology
Biological process: rhamnose catabolic process
Cellular component: cytoplasm
Molecular function: racemase and epimerase activity, acting on carbohydrates and derivatives; L-rhamnose mutarotase activity

## References
PMID 12663928